Reaction: 2 3-(4-oxo-4,5-dihydro-1H-imidazol-5-yl)propanoic acid (MNXM1372141) + 2 a reduced two electron carrier (MNXM36) + O2 (MNXM735438) = 2 hydantoin-5-propanoate (MNXM4617) + 2 Acceptor (MNXM8975)
Not balanced or not checked.
Compounds:
- 3-(4-oxo-4,5-dihydro-1H-imidazol-5-yl)propanoic acid (MNXM1372141; chebi:27384), C6H8N2O3, charge 0, SMILES O=C(O)CCC1NC=NC1=O
- a reduced two electron carrier (MNXM36; metacycM:Donor-H2), H4*, charge 0, SMILES [H][*]([H])([H])[H]
- O2 (MNXM735438; chebi:15379), O2, charge 0, SMILES O=O
- hydantoin-5-propanoate (MNXM4617; chebi:133476), C6H7N2O4, charge -1, SMILES O=C([O-])CCC1NC(=O)NC1=O
- Acceptor (MNXM8975; keggC:C00028)

The same reaction in each source database:
- ModelSEED: O2 + 2 4-Imidazolone-5-propanoate + 2 Donor-H2 = 2 H+ + 2 Hydantoin-propionate + 2 Acceptor

Names: IMIDHYD-RXN.c
EC numbers: 1.14.13.-
Source identifiers: ModelSEED rxn19923
MetaNetX MNXR175518
